Reactions and enzymes of one metabolic pathway
1. linoleate + O2 = (9S,10E,12Z)-9-hydroperoxy-10,12-octadecadienoate
   enzyme: linoleate 9S-lipoxygenase (EC 1.13.11.58) [Mus musculus Alox8; Arabidopsis thaliana LOX1, LOX5]; linoleate 9/13-lipoxygenase (EC 1.13.11.B6)
   note: natural substrates
   ids: KEGG R07057; MetaCyc RXN-8495; BRENDA BR49245
2. (9S,10E,12Z)-9-hydroperoxyoctadeca-10,12-dienoate = (8E)-9-[(1E,3Z)-nona-1,3-dien-1-yloxy]non-8-enoate + H2O
   enzyme: colneleate synthase (EC 4.2.1.121); colneleic acid/etheroleic acid synthase (EC 4.2.1.B9)
   note: natural substrates
   ids: MetaCyc RXN-8496; BRENDA BR49336
3. alpha-linolenate + O2 = (9S,10E,12Z,15Z)-9-hydroperoxy-10,12,15-octadecatrienoate
   enzyme: linoleate 13S-lipoxygenase (EC 1.13.11.12) [Homo sapiens ALOX15; Mus musculus Alox15; Arabidopsis thaliana LOX2, LOX3, LOX4, LOX6]; linoleate 9S-lipoxygenase (EC 1.13.11.58) [Mus musculus Alox8; Arabidopsis thaliana LOX1, LOX5]
   note: natural substrates
   ids: KEGG R07864; MetaCyc RXN-8497; BRENDA BS408370
4. (9S,10E,12Z,15Z)-9-hydroperoxy-10,12,15-octadecatrienoate = (8E)-9-[(1E,3Z,6Z)-nona-1,3,6-trien-1-yloxy]non-8-enoic acid + H2O
   enzyme: colneleate synthase (EC 4.2.1.121)
   note: natural substrates
   ids: KEGG R07867; MetaCyc RXN-8498; BRENDA BS407614
Gene names in square brackets are Swiss-Prot proteins with that EC number.

Pathway: divinyl ether biosynthesis I (MetaCyc pathway; reactions matched in BKMS-react)